Organism: Staphylococcus epidermidis (strain ATCC 12228 / FDA PCI 1200)

Sub-pathway: D-fructose 6-phosphate from D-ribulose 5-phosphate and formaldehyde
Step 1 of 2: 3-hexulose-6-phosphate synthase, gene SE_0341, UniProt Q8CQ69, EC 4.1.2.43
  D-ribulose 5-phosphate + formaldehyde = D-arabino-hex-3-ulose 6-phosphate [RHEA:25201]

Pathway: formaldehyde assimilation via RuMP pathway (one-carbon metabolism) in Staphylococcus epidermidis (strain ATCC 12228 / FDA PCI 1200).
